BATF2
Organism: Homo sapiens

Complexes listed under this subunit:
1. bZIP transcription factor complex, BATF2-DBP: DBP, BATF2 [ComplexPortal; PMID 14755292, 23661758, 28186491]
2. bZIP transcription factor complex, BATF2-HLF: HLF, BATF2 [ComplexPortal; PMID 14755292, 23661758, 28186491]
3. bZIP transcription factor complex, BATF2-CEBPE: CEBPE, BATF2 [ComplexPortal; PMID 14755292, 23661758, 28186491]